Ortholog: testosterone 17beta-dehydrogenase (NADP+)
KEGG ortholog K10207
Symbol: HSD17B3
EC: 1.1.1.64

Reactions catalysed
- Testosterone + NADP+ <=> Androstenedione + NADPH + H+ (R01838)
- Androsterone + NADPH + H+ <=> Androstan-3alpha,17beta-diol + NADP+ (R13219)
- 5alpha-Androstane-3,17-dione + NADPH + H+ <=> Dihydrotestosterone + NADP+ (R13220)

Pathways
- Steroid hormone biosynthesis (map00140)
- Metabolic pathways (map01100)
- map04900 (map04900)

Modules
- C19-Steroid hormone biosynthesis, pregnenolone => testosterone => dihydrotestosterone (M00976)
- C19-Steroid hormone biosynthesis (androgen backdoor pathway), pregnenolone => androsterone => dihydrotestosterone (M00977)

Diseases
- 46,XY disorder of sex development due to testosterone secretion defect (H00608)

Functional classification
- Enzymes > 1. Oxidoreductases > 1.1  Acting on the CH-OH group of donors > 1.1.1  With NAD+ or NADP+ as acceptor > 1.1.1.64  testosterone 17beta-dehydrogenase (NADP+)

Genes in model organisms
- Homo sapiens (human): HSD17B3
- Mus musculus (house mouse): Hsd17b3
- Rattus norvegicus (rat): Hsd17b3
- Danio rerio (zebrafish): hsd17b3

Cross-references
- GO: 0047045

References
- Andersson S and Moghrabi N. Physiology and molecular genetics of 17 beta-hydroxysteroid dehydrogenases. Steroids 62:143-7 (1997) PMID:9029729
- Lukacik P et al. Structure and function of human 17beta-hydroxysteroid dehydrogenases. Mol Cell Endocrinol 248:61-71 (2006) doi:10.1016/j.mce.2005.12.007
